Mitochondrial dysfunction EMPTY leads to Increase, Oxidative Stress
Key event relationship 2499, AOP-Wiki
Upstream event: Mitochondrial dysfunction EMPTY
Downstream event: Increase, Oxidative Stress

Part of:
- A cholesterol/glucose dysmetabolism initiated Tau-driven AOP toward memory loss (AO) in sporadic Alzheimer's Disease with plausible MIE's plug-ins for environmental neurotoxicants (AOP 429)